setd1ba (ZFIN:ZDB-GENE-050309-289)
Organism: Danio rerio
Type: Gene Ontology causal activity model

Annotated activities:
- setd1ba acts causally upstream of or within hematopoietic progenitor cell differentiation [mutant phenotype: PMID 24240475]